FMR1 and CAPRIN1 undergo liquid-liquid phase separation following phosphorylation, leading to formation of non-membrane-bounded organelle that prevent mRNA translation (Human)
Organism: Homo sapiens
Type: Gene Ontology causal activity model
Gene products: CAPRIN1, CNOT7, CSNK2A1, EIF4EBP2, EPHA4, FMR1

Activities in causal order:
1. protein serine/threonine kinase activity, enabled by CSNK2A1 [PMID 31439799]
   input: FMR1 [PMID 31439799]
   part of: negative regulation of translation [PMID 31439799]
   directly positively regulates (+) step 8 (FMR1 signaling adaptor activity) [PMID 30765518]
2. protein tyrosine kinase activity, enabled by EPHA4 [PMID 31439799]
   input: CAPRIN1 [PMID 31439799]
   part of: negative regulation of translation [PMID 31439799]
   directly positively regulates (+) step 4 (CAPRIN1 signaling adaptor activity) [PMID 31439799]
3. mRNA binding, enabled by CAPRIN1 [PMID 17210633]
   part of: negative regulation of translation [PMID 31439799]
   directly positively regulates (+) step 4 (CAPRIN1 signaling adaptor activity) [PMID 17210633]
4. signaling adaptor activity, enabled by CAPRIN1 [PMID 31439799]
   input: FMR1 [PMID 31439799]
   part of: negative regulation of translation [PMID 31439799]
   directly positively regulates (+) step 9 (CAPRIN1 molecular condensate scaffold activity) [PMID 31439799]; step 5 (FMR1 molecular condensate scaffold activity) [PMID 31439799]
5. molecular condensate scaffold activity, enabled by FMR1 [PMID 31439799]
   occurs in: cytoplasm [PMID 31439799]
   part of: membraneless organelle assembly (part of negative regulation of translation) [PMID 31439799]
   directly positively regulates (+) step 6 (EIF4EBP2 translation repressor activity) [PMID 31439799]
6. translation repressor activity, enabled by EIF4EBP2 [PMID 30765518]
   occurs in: cytoplasm [PMID 30765518]
   part of: negative regulation of translational initiation [PMID 30765518]
7. mRNA binding, enabled by FMR1 [PMID 31439799]
   part of: negative regulation of translation [PMID 31439799]
   directly positively regulates (+) step 8 (FMR1 signaling adaptor activity) [PMID 31439799]
8. signaling adaptor activity, enabled by FMR1 [PMID 31439799]
   input: CAPRIN1 [PMID 31439799]
   part of: negative regulation of translation [PMID 31439799]
   directly positively regulates (+) step 9 (CAPRIN1 molecular condensate scaffold activity) [PMID 31439799]
9. molecular condensate scaffold activity, enabled by CAPRIN1 [PMID 31439799]
   occurs in: cytoplasm [PMID 31439799]
   part of: membraneless organelle assembly (part of negative regulation of translation) [PMID 31439799]
   directly positively regulates (+) step 10 (CNOT7 poly(A)-specific ribonuclease activity) [PMID 31439799]
10. poly(A)-specific ribonuclease activity, enabled by CNOT7 [PMID 31439799]
   occurs in: cytoplasm [PMID 31439799]
   part of: deadenylation-dependent decapping of nuclear-transcribed mRNA [PMID 31439799]